A lipid-related gene of Danio rerio (LIPID MAPS Proteome Database).

GO function: hydrolase activity (IEA)
GO process: lipid metabolic process (IEA)
GO component: lysosome (IEA)
Domains: Acid ceramidase, N-terminal; Acid_ceramidase-like; Choloylglycine hydrolase/NAAA C-terminal

Name of this entry: asah1a, N-acylsphingosine amidohydrolase (acid ceramidase) 1a (Danio rerio).